SLA (Src-like-adaptor)
Signalling relations curated in SPIKE. Organism: Homo sapiens.

- Upstream: MYC inhibits (-) SLA by transcription regulation. MYC putative target genes [Zeller 2006, PMID 17093053]
- Interacts with: EGFR [PMID 16273093]; SYK (IP) [PMID 10449770, 16189514]; CD247 (IP) [PMID 14672952, 16189514]; PAFAH1B2 (IP) [PMID 16169070]; TIMM50 (Y2H) [PMID 17145710]; ERBB2 [PMID 16273093]; LAT (IP) [PMID 10449770, 16189514]; ZAP70 (IP) [PMID 10449770, 16189514]; VAV1 (IP) [PMID 16189514]